hsa-miR-494-3p
Organism: Homo sapiens
Identifier: MIMAT0002816

Regulation collected from pathway and interaction resources:
1. HNF4A (Hepatocyte nuclear factor 4-alpha) induces transcription of hsa-miR-494-3p [TransmiR; PMID 23775631]
2. NFKB1 (Nuclear factor NF-kappa-B p105 subunit) induces transcription of hsa-miR-494-3p [TransmiR; PMID 23646886]
3. SMAD3 (SMAD family member 3) regulates transcription of hsa-miR-494-3p [TransmiR; PMID 24859161]
4. SMAD4 (SMAD family member 4) induces transcription of hsa-miR-494-3p [TransmiR; PMID 24859161]